Regulator: iloprost
Type: chemical
Organism: Homo sapiens
Identifier: CHEBI:63916

Targets:
- iloprost (chemical) up-regulates the activity of PTGIR by chemical activation. PMID 31160049